Other reactions (part 23 of 36)

ModelSEED model template for mycobacteria. Each reaction is followed by the functional roles that bring it into a model.

Retinol + Cellular-Retinol-Binding-Proteins <=> CRPB-all-trans-Retinol (rxn22990; gapfilling)
Retinol + Retinol-Binding-Proteins <=> RPB-Retinol (rxn22991; gapfilling)
H2O + All-trans-Retinyl-Esters <=> 11-cis-Retinol + Fatty-Acids (rxn22992; gapfilling)
NAD + 11C-Retinol-RALBPs <=> NADH + H+ + 11C-Retinal-RALBPs (rxn22993; gapfilling)
11-cis-Retinol + Retinaldehyde-binding-proteins <=> 11C-Retinol-RALBPs (rxn22998; gapfilling)
11C-Retinal-RALBPs <=> 11-cis-Retinal + Retinaldehyde-binding-proteins (rxn22999; gapfilling)
Acetyl-CoA + Propionyl-CoA <=> CoA + beta-ketovaleryl-CoA (rxn23003; gapfilling)
Lecithin + CRPB-11-Cis-Retinol <=> 11-Cis-Retinyl-Esters + 2-Acylglycero-Phosphocholines + Cellular-Retinol-Binding-Proteins (rxn23004; gapfilling)
H2O + 11-Cis-Retinyl-Esters <=> 11-cis-Retinol + Fatty-Acids (rxn23005; gapfilling)
CoA + hexanal + NAD-P-OR-NOP <=> H+ + Hexanoyl-CoA + NADH-P-OR-NOP (rxn23006; gapfilling)
ATP + CoA + 3-Methylthiopropionate => PPi + AMP + 3-S-methylthiopropionyl-CoA (rxn23009; gapfilling)
FAD + 3-S-methylthiopropionyl-CoA <=> FADH2 + methylthioacryloyl-CoA (rxn23010; gapfilling)
H2O + All-trans-Retinyl-Esters <=> H+ + Retinol + Long-Chain-Fatty-Acids (rxn23012; gapfilling)
H2O + All-trans-Retinyl-Esters <=> 13-cis-Retinol + Fatty-Acids (rxn23013; gapfilling)
NAD + 13-cis-Retinol <=> NADH + H+ + (2Z,4E,6E,8E)-3,7-dimethyl-9-(2,6,6-trimethylcyclohex-1-en-1-yl)nona-2,4,6,8-tetraenal (rxn23014; gapfilling)
11-cis-Retinal + IRBPs <=> Retinal-IRBPs (rxn23015; gapfilling)
NAD + CRPB-all-trans-Retinol <=> NADH + H+ + CRPB-all-trans-Retinal (rxn23017; gapfilling)
H2O + Adenosine 5'-phosphoramidate => NH3 + AMP (rxn23019; gapfilling)
H2O + NAD + CRPB-all-trans-Retinal <=> NADH + H+ + Tretin M + Cellular-Retinol-Binding-Proteins (rxn23020; gapfilling)
H2O + Arsenite + 2 Cytochromes-C-Oxidized <=> 3 H+ + Arsenate + 2 Cytochromes-C-Reduced (rxn23021; gapfilling)
2 H+ + Persulfurated-L-cysteine-desulfurases + Sulfur-Acceptors <=> L-Cysteine-Desulfurases + Sulfurated-Sulfur-Acceptors (rxn23022; gapfilling)
H+ + L-Cysteine + Sulfur-Acceptors <=> L-Alanine + Sulfurated-Sulfur-Acceptors (rxn23023; gapfilling)
NH3 + ribose-5-phosphate + Glyceraldehyde3-phosphate => 4 H2O + Phosphate + Pyridoxal phosphate + H+ (rxn23024; gapfilling)
H+ + 4-Hydroxybutyryl-CoA + NADH-P-OR-NOP <=> CoA + 4-hydroxybutanal + NAD-P-OR-NOP (rxn23026; gapfilling)
H+ + 4-hydroxybutanal + NADH-P-OR-NOP <=> 1,4 butylene glycol + NAD-P-OR-NOP (rxn23029; gapfilling)
NADPH + O2 + ent-kauran-17-oate => H2O + NADP + H+ + ent-kaur-19-al-17-oate (rxn23032; gapfilling)
NADPH + O2 + ent-kaur-19-al-17-oate => H2O + NADP + ent-kauran-17,19-dioate (rxn23033; gapfilling)
NADPH + O2 + H+ + ent-Kaurene => H2O + NADP + ent-kauran-17-oate (rxn23034; gapfilling)
NADPH + O2 + ent-kaur-15-en-17-oate => H2O + NADP + H+ + ent-kaur-15-en-19-al-17-oate (rxn23035; gapfilling)
NADPH + O2 + ent-kaur-15-en-19-al-17-oate => H2O + NADP + ent-kaur-15-en-17,19-dioate (rxn23036; gapfilling)
NADPH + O2 + 4-(5,5-dimethylcyclohex-1-en-1-yl)cyclohex-1-ene-1-carbaldehyde => H2O + NADP + 4-(5,5-dimethylcyclohex-1-en-1-yl)-cyclohex-1-ene-1-carboxylic acid (rxn23038; gapfilling)
4-(5,5-dimethylcyclohex-1-en-1-yl)-cyclohex-1-ene-1-carboxylic acid => (4S)-4-(5,5-dimethylcyclohex-1-en-1-yl)-4-hydroxycyclohex-1-ene-1-carboxylic acid (rxn23039; gapfilling)
4-(5,5-dimethylcyclohex-1-en-1-yl)-cyclohex-1-ene-1-carboxylic acid => -4-(6-hydroxy-5,5-dimethylcyclohex-1-en-1-yl)cyclohex-1-ene-1-carboxylic acid (rxn23040; gapfilling)
Acceptor + 4-(5,5-dimethylcyclohex-1-en-1-yl)-cyclohex-1-ene-1-carboxylic acid <=> 4-(5,5-dimethylcyclohex-1-en-1-yl)cyclohexa-1,3-diene-1-carboxylic acid + Donor-H2 (rxn23041; gapfilling)
2 H+ + 4-Amino-2-methyl-5-diphosphomethylpyrimidine + 2-[(2R,5Z)-2-Carboxy-4-methylthiazol-5(2H)-ylidene]ethyl phosphate => CO2 + PPi + Thiamine phosphate (rxn23043; gapfilling)
H2O + 2 O2 + RH <=> H+ + 2 O2- + Alcohols (rxn23046; gapfilling)
H+ + Adenylated-ThiS-Proteins + Persulfurated-L-cysteine-desulfurases <=> AMP + L-Cysteine-Desulfurases + Thiocarboxyadenylated-ThiS-Proteins (rxn23050; gapfilling)
H2O + Chitobiose <=> 2 N-Acetyl-D-glucosamine (rxn23055; gapfilling)
H2O + chitotriose <=> N-Acetyl-D-glucosamine + Chitobiose (rxn23056; gapfilling)
Phosphate + Chitobiose <=> N-Acetyl-D-glucosamine + N-Acetyl-alpha-D-glucosamine 1-phosphate (rxn23058; gapfilling)
H2O + 2-(acetylamino)-4-O-(2-amino-2-deoxy-beta-D-glucopyranosyl)-2-deoxy-beta-D-glucopyranose <=> Acetate + 2-amino-4-O-(2-amino-2-deoxy-beta-D-glucopyranosyl)-2-deoxy-beta-D-glucopyranose (rxn23059; gapfilling)
1-butenesulfenate <=> (Z)-butanethiol-S-oxide (rxn23063; gapfilling)
Ethanol + Fatty-Acyl-CoA <=> CoA + Fatty-acid-ethyl-esters (rxn23066; gapfilling)
H2O + DMAPP => PPi + methylbutenol (rxn23076; gapfilling)
O2 + 2-Oxoglutarate + 1-deoxypentalenate => CO2 + Succinate + 11beta-hydroxy-1-deoxypentalenate (rxn23079; gapfilling)
NADPH + O2 + Pentalen-13-al => H2O + NADP + 1-deoxypentalenate (rxn23080; gapfilling)
NADPH + O2 + H+ + pentalenolactone F => 2 H2O + NADP + PA 132 (rxn23081; gapfilling)
NADPH + O2 + H+ + 1-deoxy-11-oxopentalenate => H2O + NADP + pentalenolactone D (rxn23082; gapfilling)
O2 + 2-Oxoglutarate + pentalenolactone E => CO2 + Succinate + pentalenolactone F (rxn23083; gapfilling)
NADPH + O2 + H+ + [4-(5,5-dimethylcyclohex-1-en-1-yl)-cyclohex-1-en-1-yl] methanol => 2 H2O + NADP + 4-(5,5-dimethylcyclohex-1-en-1-yl)cyclohex-1-ene-1-carbaldehyde (rxn23085; gapfilling)
NAD + 11beta-hydroxy-1-deoxypentalenate <=> NADH + H+ + 1-deoxy-11-oxopentalenate (rxn23086; gapfilling)
H2O2 + 2 Linoleate => 2 H+ + 9,10-epoxy-12-cis-octadecenoate + 12,13-epoxy-9-cis-octadecenoate (rxn23087; gapfilling)
O2 + 2-Oxoglutarate + pentalenolactone D => H2O + CO2 + Succinate + pentalenolactone E (rxn23088; gapfilling)
NADPH + O2 + H+ + 1-deoxy-11-oxopentalenate => H2O + NADP + neopentalenolactone D (rxn23089; gapfilling)
O2 + 2-Oxoglutarate + neopentalenolactone D => H2O + CO2 + Succinate + neopentalenolactone E (rxn23090; gapfilling)
O2 + 2-Oxoglutarate + neopentalenolactone E => CO2 + Succinate + neopentalenolactone F (rxn23091; gapfilling)
neopentalenolactone F <=> neopentalenoketolactone (rxn23092; gapfilling)
Ornithine => L-N-delta-acetylornithine (rxn23093; gapfilling)
H2O + NAD + (2E)-Octenoyl-CoA <=> NADH + H+ + 3-Oxooctanoyl-CoA (rxn23095; gapfilling)
(S)-pyrethrolone => 12-OPDA (rxn23097; gapfilling)
H2O + chitotriose <=> Acetate + N,N''-diacetylchitotriose (rxn23099; gapfilling)
NADP + Enoxolone <=> NADPH + H+ + 3-Oxoglycyrrhetinate (rxn23104; gapfilling)
NADP + Lithocholate <=> NADPH + H+ + 3-Oxo-5beta-cholanate (rxn23106; gapfilling)
Cholestenone + Acceptor <=> cholest-dien-3-one + Donor-H2 (rxn23107; gapfilling)
NAD + Cholesterol <=> NADH + H+ + cholest-5-en-3-one (rxn23108; gapfilling)
cholest-5-en-3-one <=> Cholestenone (rxn23109; gapfilling)
Malonyl-CoA + 2-naphthol glucoside => CoA + 2-naphthol 6'-O-malonylglucoside (rxn23110; gapfilling)
2-Naphthol + UDP-GLUCOSE <=> UDP + H+ + 2-naphthol glucoside (rxn23111; gapfilling)
Malonyl-CoA + 1-naphthol glucoside => CoA + 1-naphthol 6'-O-malonylglucoside (rxn23113; gapfilling)
1-Naphthol + UDP-GLUCOSE <=> UDP + H+ + 1-naphthol glucoside (rxn23114; gapfilling)
NADH + O2 + H+ + Cholesterol => H2O + NAD + 26-Hydroxycholesterol (rxn23117; gapfilling)
ATP + CoA + 3-oxocholest-4-en-26-oate => PPi + AMP + 3-oxocholest-4-en-26-oyl-CoA (rxn23118; gapfilling)
Acceptor + 3-oxocholest-4-en-26-oyl-CoA <=> 3-oxocholest-4,24-dien-26-oyl-CoA + Donor-H2 (rxn23119; gapfilling)
CoA + 3,24-dioxocholest-4-en-26-oyl-CoA <=> Propionyl-CoA + 3-oxochol-4-en-24-oyl-CoA (rxn23122; gapfilling)
Acceptor + 3-oxochol-4-en-24-oyl-CoA <=> 3-oxochol-4,22-dien-24-oyl-CoA + Donor-H2 (rxn23123; gapfilling)
CoA + 3,22-dioxochol-4-en-24-oyl-CoA <=> Acetyl-CoA + 3-one-23,24-bisnorchol-4-en-22-yl-CoA (rxn23126; gapfilling)
Androstenedione + Acceptor <=> Androsta-1,4-diene-3,17-dione + Donor-H2 (rxn23127; gapfilling)
O-Acetyl-L-serine + Selenide <=> Acetate + Selenocysteine (rxn23132; gapfilling)
O-Phospho-L-homoserine + Selenocysteine <=> Phosphate + Selenocystathionine (rxn23134; gapfilling)
5-Methyltetrahydropteroyltri-L-glutamate + Selenohomocysteine <=> Selenomethionine + tetrahydropteroyl tri-L-glutamate (rxn23136; gapfilling)
H+ + Se-Methylselenomethionine => CO2 + DMSeP-amine (rxn23137; gapfilling)
H2O + O2 + DMSeP-amine => NH3 + H2O2 + 3-dimethylselenopropionaldehyde (rxn23138; gapfilling)
3-dimethylselenopropionaldehyde => DMSeP (rxn23139; gapfilling)
NADH + O2 + H+ + Androstenedione => H2O + NAD + 9alpha-hydroxy-4-androstene-3,17-dione (rxn23140; gapfilling)
NADH + O2 + H+ + 3-one-23,24-bisnorchol-4-en-22-yl-CoA => H2O + NAD + 9alpha-hydroxy-3-oxo-23,24-bisnorchol-4-en-22-CoA (rxn23141; gapfilling)
NADH + O2 + H+ + 1,4-BNC-CoA => H2O + NAD + 9alpha-hydroxy-1,4-BNC-CoA (rxn23142; gapfilling)
Acceptor + 3-one-23,24-bisnorchol-4-en-22-yl-CoA <=> 1,4-BNC-CoA + Donor-H2 (rxn23144; gapfilling)
Acceptor + 3-one-23,24-bisnorchol-4-en-22-yl-CoA <=> 3-oxo-23,24-bisnorchol-4,17(20)-dien-22-oyl-CoA + Donor-H2 (rxn23146; gapfilling)
H2O + 3-[(3aS,4S,5R,7aS)-5-hydroxy-7a-methyl-1-oxo-octahydro-1H-inden-4-yl]-3-oxopropanoyl-CoA => Acetyl-CoA + H+ + 3-[(3aS,4S,5R,7aS)-5-hydroxy-7a-methyl-1-oxo-octahydro-1H-indene-4-carboxylate (rxn23154; gapfilling)
(6S)-6-beta-Hydroxy-1,4,5,6-tetrahydronicotinamide-adenine dinucleotide => H2O + NADH (rxn23156; gapfilling)
O2 + Arachidonate + Donor-H2 <=> 2 H2O + Eicosapentaenoic acid + Acceptor (rxn23158; gapfilling)
O2 + Linoleate => (9R,10E,12Z)-9-hydroperoxy-10,12-octadecadienoate (rxn23160; gapfilling)
DMSeP <=> H+ + Acrylate + Dimethyl selenide (rxn23161; gapfilling)
O2 + Linoleate + Donor-H2 <=> 2 H2O + Linolenate + Acceptor (rxn23165; gapfilling)
2-Oxoglutarate + dTDP-3-amino-3,4,6-trideoxy-alpha-D-glucopyranose <=> L-Glutamate + dTDP-3-oxo-3,4,6-trideoxy-alpha-D-glucopyranose (rxn23168; gapfilling)
O2 + Oleate + Donor-H2 <=> 2 H2O + Linoleate + Acceptor (rxn23171; gapfilling)
Malonyl-CoA + Malonyl-acyl-carrierprotein- + a gamma linolenoyl [acp] <=> CO2 + ACP + 3-oxo-dihomo gamma linolenoyl-[acp] (rxn23172; gapfilling)
O2 + Cholesterol => H2O2 + cholest-5-en-3-one (rxn23174; gapfilling)
O2 + Arachidonate + Donor-H2 <=> 2 H2O + Adrenic acid + Acceptor (rxn23175; gapfilling)
ATP + CoA + 3,24-dioxo-cholest-4-en-26-oate => PPi + AMP + 3,24-dioxocholest-4-en-26-oyl-CoA (rxn23176; gapfilling)
H2O + 3-oxo-24-(isopropanoyl)-cholest-4,24-dien-26-oyl-CoA => Propionyl-CoA + 3,24-dioxo-cholest-4-en-26-oate (rxn23177; gapfilling)
ATP + H2CO3 + 3-oxo-24-ethyl-cholest-4,24-dien-26-oyl-CoA => ADP + Phosphate + H+ + 3-oxo-24-(isopropanoyl)-cholest-4,24-dien-26-oyl-CoA (rxn23178; gapfilling)
Acceptor + 3-oxo-24-ethyl-cholest-4-en-26-oyl-CoA <=> 3-oxo-24-ethyl-cholest-4,24-dien-26-oyl-CoA + Donor-H2 (rxn23179; gapfilling)
ATP + CoA + 3-oxo-24-ethyl-cholest-4-en-26-oate <=> PPi + AMP + 3-oxo-24-ethyl-cholest-4-en-26-oyl-CoA (rxn23180; gapfilling)
H2O + NAD + 3-oxo-24-ethyl-26-al-cholest-4-ene <=> NADH + 2 H+ + 3-oxo-24-ethyl-cholest-4-en-26-oate (rxn23181; gapfilling)
NAD + 3-oxo-24-ethyl-26-hydroxy-cholest-4-ene <=> NADH + H+ + 3-oxo-24-ethyl-26-al-cholest-4-ene (rxn23182; gapfilling)
NADH + O2 + H+ + 3-oxo-24-ethyl-cholest-4-ene => H2O + NAD + 3-oxo-24-ethyl-26-hydroxy-cholest-4-ene (rxn23183; gapfilling)
5 H+ + Malonyl-CoA + Linolenate <=> H2O + CoA + CO2 + ETA (rxn23186; gapfilling)
O2 + ETA + Donor-H2 <=> 2 H2O + Acceptor + eicosatetraenoate (rxn23187; gapfilling)
S-Adenosyl-L-methionine + (2R)-4-hydroxy-3-oxo-3,4-dihydro-2H-1,4-benzoxazin-2-yl beta-D-glucopyranoside <=> S-Adenosyl-homocysteine + H+ + 4-O-met-DIBOA-Glc (rxn23188; gapfilling)
O2 + Docosapentaenoic acid + Donor-H2 <=> 2 H2O + H+ + Docosahexaenoic acid + Acceptor (rxn23189; gapfilling)
Phosphoenolpyruvate + CPD-13838 <=> Phosphate + CPD-13840 (rxn23190; gapfilling)
2-Oxoglutarate + dTDP-3-amino-3,6-dideoxy-alpha-D-glucopyranose <=> L-Glutamate + dTDP-3-oxo-6-deoxy-alpha-D-glucose (rxn23191; gapfilling)
2-Oxoglutarate + UDP-4-amino-4,6-dideoxy-alpha-D-N-acetyl-D-glucosamine <=> L-Glutamate + UDP-2-acetamido-2,6-dideoxy-alpha-D-xylo-4-hexulose (rxn23192; gapfilling)
H2O + m7G5-pppR-mRNAs <=> 2 H+ + 7-Methylguanosine 5'-diphosphate + mRNAs-with-5-monophosphate (rxn23193; gapfilling)
H2O + m7G5-pppR-mRNAs <=> 2 H+ + 7-Methylguanosine 5'-phosphate + mRNAs-with-5-diphosphate (rxn23194; gapfilling)
NADH + O2 + H+ + Cholestenone => H2O + NAD + 3-oxocholest-4-en-26-ol (rxn23197; gapfilling)
H2O + NAD + 3-oxocholest-4-en-26-al <=> NADH + 2 H+ + 3-oxocholest-4-en-26-oate (rxn23198; gapfilling)
NAD + 3-oxocholest-4-en-26-ol <=> NADH + H+ + 3-oxocholest-4-en-26-al (rxn23199; gapfilling)
S-Adenosyl-L-methionine + N-demethyllincomycin <=> S-Adenosyl-homocysteine + H+ + lincomycin A (rxn23201; gapfilling)
5-(L-Alanin-3-yl)-2-hydroxy-cis,cis-muconate 6-semialdehyde <=> H2O + H+ + (4Z)-4-[(2E)-3-carboxylato-3-hydroxyprop-2-en-1-ylidene]-3,4-dihydro-2H-pyrrole-2-carboxylate (rxn23203; gapfilling)
H+ + (4Z)-4-[(2E)-3-carboxylato-3-hydroxyprop-2-en-1-ylidene]-3,4-dihydro-2H-pyrrole-2-carboxylate <=> 4-(3-carboxy-3-oxo-propenyl)-2,3-dihydro-1H-pyrrole-2-carboxylate (rxn23204; gapfilling)
5-(L-Alanin-3-yl)-2-hydroxy-cis,cis-muconate 6-semialdehyde => H2O + H+ + muscaflavin (rxn23205; gapfilling)
1,2,3,6-tetradehydro-propylproline => 4-(3-carboxy-3-oxo-propenyl)-2,3-dihydro-1H-pyrrole-2-carboxylate (rxn23208; gapfilling)
NADPH + Glutathioselenol <=> NADP + GSH + Selenide (rxn23215; gapfilling)
Glutathioselenol <=> GSH + Selenium (rxn23216; gapfilling)
2,3-Dioxo-L-gulonate => 2-carboxy-L-xylonolactone (rxn23218; gapfilling)
H2O + 2-carboxy-L-xylonolactone => H+ + 2-carboxy-L-threo-pentonate (rxn23219; gapfilling)
2,3-cyclic oxalyl theronolactone <=> 3,4-cyclic oxalyl theronolactone (rxn23220; gapfilling)
H2O + 3,4-cyclic oxalyl theronolactone => H+ + 4-O-oxalyl-L-threonate (rxn23221; gapfilling)
H2O + 4-O-oxalyl-L-threonate <=> H+ + Oxalate + Threonate (rxn23222; gapfilling)
Threonate => Tartrate (rxn23224; gapfilling)
L-Ascorbate + 2 Cytochromes-C-Oxidized => H+ + Dehydroascorbate + 2 Cytochromes-C-Reduced (rxn23225; gapfilling)
5-Dehydro-4-deoxy-D-glucuronate <=> 5-keto-4-deoxyuronate (rxn23226; gapfilling)
H2O + L-Glutamate + 2 Oxidized-ferredoxins => NH3 + 2-Oxoglutarate + 2 H+ + 2 Reduced-ferredoxins (rxn23227; gapfilling)
H2O + Lupanine + 2 Cytochromes-C-Oxidized <=> 2 H+ + 17-Hydroxylupanine + 2 Cytochromes-C-Reduced (rxn23228; gapfilling)
S-Adenosyl-L-methionine + N-methyl-terminal-XPK <=> S-Adenosyl-homocysteine + H+ + NN-dimethyl-terminal-XPK (rxn23230; gapfilling)
NADPH + O2 + H+ + (CH3)2NH => H2O + NADP + Formaldehyde + Methanamine (rxn23235; gapfilling)
H2O + N5-Methyl-L-glutamine => NH3 + N-Methyl-L-glutamate (rxn23236; gapfilling)
H2O + CO <=> CO2 + H+ + H2 (rxn23238; gapfilling)
tetrahydrosarcinapterin + Methylated-corrinoid-Fe-S-Proteins <=> 5-Methyl-H4SPT + Corrinoid-Fe-S-proteins (rxn23239; gapfilling)
2-Oxoglutarate + H+ + Aminated-Amine-Donors <=> L-Glutamate + Deaminated-Amine-Donors (rxn23242; gapfilling)
6 NADPH + Acetyl-CoA + 12 H+ + 6 D-methylmalonyl-CoA <=> H2O + 6 NADP + 7 CoA + 6 CO2 + 8,8a-Deoxyoleandolide (rxn23244; gapfilling)
UDP-glucose + Romicil <=> UDP + H+ + glucosyl-oleandomycin (rxn23249; gapfilling)
H2O + glucosyl-oleandomycin => beta-D-Glucose + Romicil (rxn23250; gapfilling)
dTDP-4-oxo-2,6-dideoxy-alpha-D-glucose <=> dTDP-4-dehydro-2,6-dideoxy-beta-L-galactose (rxn23253; gapfilling)
NADP + dTDP-L-olivose <=> NADPH + H+ + dTDP-4-dehydro-2,6-dideoxy-beta-L-galactose (rxn23254; gapfilling)
S-Adenosyl-L-methionine + dTDP-4-oxo-2,6-dideoxy-alpha-D-glucose => S-Adenosyl-homocysteine + H+ + dTDP-(2R,4S,6S)-4,6-dihydroxy-2,4-dimethyloxan-3-one (rxn23256; gapfilling)
dTDP-(2R,4R,6S)-4,6-dihydroxy-2,4-dimethyloxan-3-one <=> dTDP-(2S,4R,6S)-4,6-dihydroxy-2,4-dimethyloxan-3-one (rxn23265; gapfilling)
dTDP 1-ester with (6R)-5,6-dihydro-4-hydroxy-6-methyl-5-oxo-2H-pyran <=> dTDP-3,4-dioxo-2,6-dideoxy-D-glucose (rxn23266; gapfilling)
Glutaryl-CoA + Acceptor <=> Glutaconyl-1-CoA + Donor-H2 (rxn23274; gapfilling)
CTP + 1,2-Diacyl-sn-glycerol <=> H+ + CDP + L-PHOSPHATIDATE (rxn23276; gapfilling)
H+ + 3-oxo-dihomo gamma linolenoyl-[acp] + NADH-P-OR-NOP <=> 3-hydroxy-dihomo gamma linolenoyl [acp] + NAD-P-OR-NOP (rxn23280; gapfilling)
3-hydroxy-dihomo gamma linolenoyl [acp] <=> H2O + dihomo gamma linolenoyl-2-enoyl [acp] (rxn23281; gapfilling)
NADH + H+ + dihomo gamma linolenoyl-2-enoyl [acp] <=> NAD + a dihomo gamma linolenoyl [acp] (rxn23282; gapfilling)
H2O + a dihomo gamma linolenoyl [acp] <=> H+ + 8,11,14-Icosatrienoate + ACP (rxn23283; gapfilling)
gamma-Linolenoyl-CoA + ACP <=> CoA + a gamma linolenoyl [acp] (rxn23284; gapfilling)
ATP + CoA + Eicosapentaenoic acid => PPi + AMP + eicosapentaenoyl CoA (rxn23286; gapfilling)
H+ + N,N-dihydroxyhexahomomethioniate => H2O + CO2 + 9-Methylthiononanaldoxime (rxn23294; gapfilling)
ACP + alpha-Linolenoyl-CoA <=> CoA + a linolenoyl [acp] (rxn23295; gapfilling)
Malonyl-acyl-carrierprotein- + a linolenoyl [acp] <=> CO2 + ACP + 3-oxo-eicosatrienoyl [acp] (rxn23296; gapfilling)
H+ + 3-oxo-eicosatrienoyl [acp] + NADH-P-OR-NOP <=> 3-hydroxy-eicosatrienoyl [acp] + NAD-P-OR-NOP (rxn23297; gapfilling)
NADH + H+ + eicosatrienoyl-2-enoyl [acp] <=> NAD + EICOSATRIENOYL-ACP (rxn23300; gapfilling)
H2O + EICOSATRIENOYL-ACP <=> H+ + ACP + ETA (rxn23301; gapfilling)
3-hydroxy-eicosatrienoyl [acp] <=> H2O + eicosatrienoyl-2-enoyl [acp] (rxn23304; gapfilling)
ACP + eicosapentaenoyl CoA <=> CoA + EICOSAPENTAENOYL-ACP (rxn23308; gapfilling)
Malonyl-acyl-carrierprotein- + EICOSAPENTAENOYL-ACP <=> CO2 + ACP + 3-OXO-EICOSAPENTAENOYL-ACP (rxn23309; gapfilling)
NADPH + H+ + 3-OXO-EICOSAPENTAENOYL-ACP <=> NADP + 3-HYDROXY-DOCOSAPENTAENOYL-ACP (rxn23310; gapfilling)
3-HYDROXY-DOCOSAPENTAENOYL-ACP <=> H2O + DOCOSAPENTAENOYL-2-ENOYL-ACP (rxn23311; gapfilling)
NADH + H+ + DOCOSAPENTAENOYL-2-ENOYL-ACP <=> NAD + DOCOSAPENTAENOYL-ACP (rxn23314; gapfilling)
H2O + DOCOSAPENTAENOYL-ACP <=> ACP + Docosapentaenoic acid (rxn23315; gapfilling)
H2O + Lipoyl-Protein-N6-lipoyllysine <=> (R)-Lipoic acid + Lipoyl-Protein (rxn23330; gapfilling)
Lipoyl-Protein + PROTEIN-LIPOYLLYSINE <=> Gcv-H + Lipoyl-Protein-N6-lipoyllysine (rxn23331; gapfilling)
Lipoyl-Protein + Octanoylated-Gcv-H <=> Gcv-H + Octanoylated-domains (rxn23335; gapfilling)
Octanoyl-ACP + Gcv-H <=> H+ + ACP + Octanoylated-Gcv-H (rxn23336; gapfilling)
H+ + 5-keto-4-deoxyuronate + NADH-P-OR-NOP <=> 2-keto-3-deoxygluconate + NAD-P-OR-NOP (rxn23338; gapfilling)
H2O + 2 ATP + Citrate + N6-Acetyl-N6-hydroxylysine => 2 ADP + 2 Phosphate + 2 H+ + N1-citryl-N6-acetyl-N6-hydroxy-L-lysine (rxn23346; gapfilling)
NADPH + H+ + Niacin <=> NADP + 3,6-Dihydronicotinic acid (rxn23348; gapfilling)
2 H+ + 3,6-Dihydronicotinic acid <=> CO2 + 1,2-dihydropyrimidine (rxn23349; gapfilling)
1-Methylpyrrolinium + 1,2-dihydropyrimidine <=> 3,6-dihydroxynicotine (rxn23350; gapfilling)
NADP + 3,6-dihydroxynicotine <=> NADPH + 3 H+ + Nicotine (rxn23351; gapfilling)
2 2,3,6-Trihydroxypyridine => 5 H+ + Blue pigment (rxn23356; gapfilling)
H2O + 2,3,6-Trihydroxypyridine => H+ + 2-Oxoglutaramate (rxn23360; gapfilling)
H2O + 2-Oxoglutaramate => NH3 + 2-Oxoglutarate (rxn23361; gapfilling)
L-Lysine + L-Arginine <=> Ornithine + Homoarginine (rxn23362; gapfilling)
Nicotine + Acceptor <=> N-methylmyosmine + Donor-H2 (rxn23364; gapfilling)
ATP + L-Lysine + (2R,3R)-3-methylornithine => ADP + Phosphate + H+ + (2R,3R)-3-methylornithinyl-N6-lysine (rxn23366; gapfilling)
NADH + O2 + 3 H+ + 6-Hydroxy-3-succinoylpyridine => H2O + NAD + 4-Oxobutanoate + 2,5-Dihydroxypyridine (rxn23367; gapfilling)
H2O + 3-Succinoylpyridine + Acceptor <=> 6-Hydroxy-3-succinoylpyridine + Donor-H2 (rxn23368; gapfilling)
ATP + L-Lysine + D-Ornithine => ADP + Phosphate + H+ + D-ornithyl-Nepsilon-L-lysine (rxn23369; gapfilling)
Acceptor + (2R,3R)-3-methylornithinyl-N6-lysine <=> NH3 + (2R,3R)-3-methylglutamyl-5-semialdehyde-N6-lysine + Donor-H2 (rxn23370; gapfilling)
H2O + NADP + 4-Oxo-1-(3-pyridyl)-1-butanone <=> NADPH + 2 H+ + 3-Succinoylpyridine (rxn23374; gapfilling)
S-(5-Hydroxy-2-furoyl)-CoA => 5-oxo-2-furoyl-CoA (rxn23380; gapfilling)
H2O + 2 H+ + 5-oxo-2-furoyl-CoA <=> 2-Hydroxyglutaryl-CoA (rxn23381; gapfilling)
2-Hydroxyglutaryl-CoA => 2 H+ + 2-oxoglutaryl-CoA (rxn23382; gapfilling)
CTP + H+ + D-Xylulose5-phosphate <=> PPi + CDP-D-xylulose (rxn23390; gapfilling)
H+ + CDP-D-xylulose + NADH-P-OR-NOP <=> CDP-D-arabinitol + NAD-P-OR-NOP (rxn23391; gapfilling)
Glycerol-3-phosphate + ACYL-COA <=> CoA + 2-Acyl-sn-glycerol-3-phosphates (rxn23394; gapfilling)
Theophylline => 1,3-dimethylurate (rxn23395; gapfilling)
3-Methylxanthine => 3-methylurate (rxn23396; gapfilling)
1-Methylxanthine => 1-Methyluric acid (rxn23397; gapfilling)
D-glucose-6-phosphate => Phosphate + 2-Deoxyinosose (rxn23398; gapfilling)
NADPH + O2 + H+ + 1,8-Cineol <=> H2O + NADP + 2-exo-hydroxy-1,8-cineole (rxn23407; gapfilling)
H2O + 2-amino-5-carboxymuconate-6-semialdehyde <=> NH3 + 2-hydroxy-5-carboxymuconate-6-semialdehyde (rxn23409; gapfilling)
NADPH + O2 + H+ + 1,8-Cineol <=> H2O + NADP + 2-endo-hydroxy-1,8-cineole (rxn23410; gapfilling)
H2O + (2R)-4-hydroxy-3-oxo-3,4-dihydro-2H-1,4-benzoxazin-2-yl beta-D-glucopyranoside => beta-D-Glucose + DIBOA (rxn23411; gapfilling)
ATP + (6S)-6-beta-Hydroxy-1,4,5,6-tetrahydronicotinamide-adenine dinucleotide 2'-phosphate => NADPH + ADP + Phosphate + H+ (rxn23413; gapfilling)
ADP + (6S)-6-beta-Hydroxy-1,4,5,6-tetrahydronicotinamide-adenine dinucleotide 2'-phosphate => NADPH + Phosphate + AMP + H+ (rxn23414; gapfilling)
2-amino-5-carboxymuconate-6-semialdehyde => H2O + H+ + 2,5-pyridinedicarboxylate (rxn23416; gapfilling)
O2 + 1,2-benzenediol, 3-propyl- => H+ + (2Z,4Z)-2-hydroxy-6-oxonona-2,4-dienoic acid (rxn23426; gapfilling)
O2 + 3-Isopropylcatechol => H+ + 2-Hydroxy-6-oxo-7-methylocta-2,4-dienoate (rxn23427; gapfilling)
H2O + (2Z,4Z)-2-hydroxy-6-oxonona-2,4-dienoic acid => H+ + Butyrate + 2-keto-4-pentenoate (rxn23428; gapfilling)
2 1,2-Benzoquinone monoimine + Acceptor <=> Isophenoxazine + Donor-H2 (rxn23429; gapfilling)
H2O + O2 + S <=> H+ + Sulfite (rxn23430; gapfilling)
H+ + 2 Farnesyldiphosphate + NADH-P-OR-NOP <=> 2 PPi + Supraene + NAD-P-OR-NOP (rxn23431; gapfilling)
Paromamine + UDP-GLUCOSE <=> UDP + H+ + 6-O-Glc-paromamine (rxn23433; gapfilling)
Carbamoylphosphate + Tobramycin <=> Phosphate + Nebramycin factor 5' (rxn23437; gapfilling)
NADH + O2 + H+ + 2,2',3-Trihydroxybiphenyl => H2O + NAD + 2,2',3,3'-tetrahydroxybiphenyl (rxn23438; gapfilling)
O2 + 2,2',3,3'-tetrahydroxybiphenyl => H+ + 2-hydroxy-6-oxo-6-(2,3-dihydroxyphenyl)-hexa-2,4-dienoate (rxn23439; gapfilling)
H2O + 2-hydroxy-6-oxo-6-(2,3-dihydroxyphenyl)-hexa-2,4-dienoate => H+ + 2,3-Dihydroxybenzoate + 2-keto-4-pentenoate (rxn23440; gapfilling)
NADH + O2 + 2 H+ + 2,3-Dihydroxybenzoate => H2O + NAD + CO2 + Pyrogallol (rxn23441; gapfilling)
O2 + Pyrogallol => 2 H+ + 2-Hydroxymuconate (rxn23442; gapfilling)
NAD + 4-(Phosphonooxy)-L-threonine => NADH + CO2 + 3-Amino-2-oxopropyl phosphate (rxn23444; gapfilling)
O2 + L-Gulonolactone => H2O2 + L-Ascorbate + H+ (rxn23445; gapfilling)
H2O + N-Acetyl-4-O-acetylneuraminate => Acetate + H+ + Neu5Ac (rxn23446; gapfilling)
H2O + N-Acetyl-9-O-acetylneuraminate => Acetate + H+ + Neu5Ac (rxn23447; gapfilling)
L-Galactono-1,4-lactone + 4 Cytochromes-C-Oxidized => 4 H+ + Dehydroascorbate + 4 Cytochromes-C-Reduced (rxn23448; gapfilling)
2 O2 + 2 2-Oxoglutarate + Protein N6,N6-dimethyl-L-lysine <=> 2 CO2 + 2 Succinate + 2 Formaldehyde + Protein-L-lysine (rxn23450; gapfilling)
3 NADPH + 3 O2 + 2 H+ + ent-Kaurene => 4 H2O + 3 NADP + Kaurenic acid (rxn23455; gapfilling)
2 ATP + Ins(1,4,5)P3 => 2 ADP + 2 H+ + Inositol 1,3,4,5,6-pentakisphosphate (rxn23463; gapfilling)
H2O + N-(Aminomethyl)urea <=> NH3 + N-(Hydroxymethyl)urea (rxn23465; gapfilling)
H+ + PRPP + Paromamine => PPi + 5''-phosphoribosylparomamine (rxn23466; gapfilling)
H2O + 5''-phosphoribosylparomamine <=> Phosphate + Ribosylparomamine (rxn23467; gapfilling)
UDP-N-acetylglucosamine + Ribosylparomamine <=> UDP + H+ + 2'''-acetyl-6'''-hydroxyparomomycin (rxn23468; gapfilling)
H2O + 2'''-acetyl-6'''-hydroxyparomomycin <=> Acetate + H+ + 6'''-hydroxyparomomycin (rxn23470; gapfilling)
O2 + H+ + 6'''-hydroxyparomomycin => H2O2 + 6'''-oxoparomomycin (rxn23471; gapfilling)
2-Oxoglutarate + Neomycin F <=> L-Glutamate + 6'''-oxoparomomycin (rxn23472; gapfilling)
ATP + L-Glutamate + BtrI-Acyl-Carrier-Proteins <=> ADP + Phosphate + L-Glutamyl-BtrI-Acyl-Carrier-Prtoeins (rxn23473; gapfilling)
O2 + FMNH2 + 4-gamma-glutamylamino-butanoyl-BtrI <=> H2O + FMN + 2-H-4-G-glutamylamino-butanoyl-BtrI (rxn23476; gapfilling)
Vistamycin + 2-H-4-G-glutamylamino-butanoyl-BtrI <=> H+ + gamma-L-Glutamyl-butirosin B + BtrI-Acyl-Carrier-Proteins (rxn23477; gapfilling)
NADPH + O2 + H+ + Provitamin D3 => H2O + NADP + 3beta-hydroxycholest-5-en-7-one (rxn23478; gapfilling)
S-Adenosyl-L-methionine + NN-dimethyl-terminal-XPK <=> S-Adenosyl-homocysteine + H+ + NNN-trimethyl-terminal-XPK (rxn23480; gapfilling)
S-Adenosyl-L-methionine + N-methyl-terminal-PPK <=> S-Adenosyl-homocysteine + H+ + NN-dimethyl-terminal-PPK (rxn23484; gapfilling)
(R)-citramalyl-CoA <=> Pyruvate + Acetyl-CoA (rxn23485; gapfilling)
UDP-xylose + Paromamine <=> UDP + H+ + Gentamicin A2 (rxn23486; gapfilling)
O2 + S-Adenosyl-L-methionine + L-Glutamate + Gentamicin A2 => S-Adenosyl-homocysteine + 2-Oxoglutarate + H2O2 + H+ + Gentamicin A (rxn23487; gapfilling)
S-Adenosyl-L-methionine + Gentamicin A => S-Adenosyl-homocysteine + H+ + Gentamicin X2 (rxn23488; gapfilling)
S-Adenosyl-L-methionine + Gentamicin X2 => S-Adenosyl-homocysteine + H+ + G418 (rxn23489; gapfilling)
O2 + L-Glutamate + H+ + Gentamicin X2 => 2-Oxoglutarate + H2O2 + JI-20A (rxn23490; gapfilling)
JI-20A + 2 Donor-H2 <=> 2 H2O + Gentamicin C1a + 2 Acceptor (rxn23491; gapfilling)
O2 + L-Glutamate + H+ + G418 => 2-Oxoglutarate + H2O2 + JI-20B (rxn23492; gapfilling)
JI-20B + 2 Donor-H2 <=> 2 H2O + Gentamicin C2 + 2 Acceptor (rxn23493; gapfilling)
S-Adenosyl-L-methionine + Gentamicin C2 <=> S-Adenosyl-homocysteine + H+ + Gentamicin C1 (rxn23494; gapfilling)
Gentamicin C2 <=> gentamicin C2a (rxn23495; gapfilling)
H2O2 + H+ + Arachidic acid => 2 H2O + CO2 + 1-nonadecene (rxn23496; gapfilling)
H2O2 + H+ + Long-Chain-Fatty-Acids <=> 2 H2O + CO2 + Terminal-Olefins (rxn23497; gapfilling)
H2O2 + H+ + ocdca => 2 H2O + CO2 + 1-heptadecene (rxn23498; gapfilling)
H2O2 + H+ + Palmitate => 2 H2O + CO2 + 1-pentadecene (rxn23499; gapfilling)
H2O2 + H+ + Oleate => 2 H2O + CO2 + 1,8-heptadecadiene (rxn23500; gapfilling)
H2O2 + H+ + Linoleate => 2 H2O + CO2 + 1,8,11-heptadecatriene (rxn23501; gapfilling)
H2O2 + H+ + Linolenate => 2 H2O + CO2 + 1,8,11,14-heptadecatetraene (rxn23502; gapfilling)
H2O + 3-KETOACYL-COA <=> CoA + H+ + 3-Oxo acid (rxn23505; gapfilling)
H+ + 3-Oxo acid <=> CO2 + Methylketones (rxn23506; gapfilling)
H2O + hentriaconta-3,6,9,12,19,22,25,28-octaene-16-one-15-oyl-CoA => CoA + H+ + hentriaconta-3,6,9,12,19,22,25,28-octaene-16-one-15-oate (rxn23507; gapfilling)
H+ + hentriaconta-3,6,9,12,19,22,25,28-octaene-16-one-15-oate => CO2 + hentriaconta-3,6,9,12,19,22,25,28-octaene-16-one (rxn23508; gapfilling)
Acetyl-CoA + UDP-4-amino-4,6-dideoxy-alpha-D-N-acetyl-D-glucosamine => CoA + H+ + UDP-2,4-diacetamido-2,4,6-trideoxy-alpha-D-glucopyranose (rxn23511; gapfilling)
4 H+ + Malonyl-CoA + Palmitoyl-ACP <=> CoA + 2 CO2 + ACP + 1-heptadecene (rxn23512; gapfilling)
Malonyl-CoA + Long-Chain-Acyl-ACPs <=> CoA + 2 CO2 + ACP + Terminal-Olefins (rxn23514; gapfilling)
4 H+ + Malonyl-CoA + Stearoyl-[acyl-carrier protein] => CoA + 2 CO2 + ACP + 1-nonadecene (rxn23515; gapfilling)
2 NADPH + O2 + H+ + Long-Chain-Aldehydes <=> H2O + 2 NADP + Formate + Alkanes (rxn23516; gapfilling)
di-trans,poly-cis-Undecaprenyl phosphate + UDP-2,4-diacetamido-2,4,6-trideoxy-alpha-D-glucopyranose <=> UMP + N,N'-diacetylbacillosaminyl-alpha1-diphospho-di-trans,octa-cis-undecaprenol (rxn23517; gapfilling)
NAD + CoA + Long-Chain-Aldehydes <=> NADH + H+ + Fatty-Acyl-CoA (rxn23520; gapfilling)
UDP-N-acetyl-D-galactosamine + N,N'-diacetylbacillosaminyl-alpha1-diphospho-di-trans,octa-cis-undecaprenol <=> UDP + H+ + N-acetylgalactosaminyl-alpha1,3-N,N'-diacetylbacillosaminyl-alpha1-diphospho-di-trans,octa-cis-undecaprenol (rxn23524; gapfilling)
UDP-N-acetyl-D-galactosamine + N-acetylgalactosaminyl-alpha1,3-N,N'-diacetylbacillosaminyl-alpha1-diphospho-di-trans,octa-cis-undecaprenol <=> UDP + H+ + (N-acetylgalactosaminyl)2-N,N'-diacetylbacillosaminyl-diphospho-di-trans,octa-cis-undecaprenol (rxn23525; gapfilling)
H2O + Long-Chain-Aldehydes <=> Formate + H+ + Alkanes (rxn23528; gapfilling)
NADP + D-3-HYDROXYACYL-COA <=> NADPH + H+ + 3-KETOACYL-COA (rxn23529; gapfilling)
(N-acetylgalactosaminyl)2-(glucosaminyl)N-acetylgalactosaminyl-(N-acetylgalactosaminyl)2- N,N'-diacetylbacillosaminyl-diphospho-di-trans,octa-cis-undecaprenol + Protein-L-Asparagine <=> H+ + Bactoprenyl diphosphate + Protein-heptasaccharide-L-asn (rxn23537; gapfilling)
Long-Chain-Aldehydes <=> CO + Alkanes (rxn23538; gapfilling)
S-Adenosyl-L-methionine + C30 botryococcene => S-Adenosyl-homocysteine + H+ + showacene (rxn23540; gapfilling)
S-Adenosyl-L-methionine + showacene => S-Adenosyl-homocysteine + H+ + dimethylbotryococcene (rxn23541; gapfilling)
S-Adenosyl-L-methionine + Supraene => S-Adenosyl-homocysteine + H+ + monomethylsqualene (rxn23542; gapfilling)
S-Adenosyl-L-methionine + monomethylsqualene => S-Adenosyl-homocysteine + H+ + dimethylsqualene (rxn23543; gapfilling)
H2O + Heptanal => Formate + H+ + Hexane (rxn23544; gapfilling)
NADPH + O2 + H+ + (15Z)-tetracos-15-enal => H2O + NADP + CO2 + (9Z)-tricos-9-ene (rxn23546; gapfilling)
NAD + CoA + (15Z)-tetracos-15-enal <=> NADH + H+ + Nervonoyl-CoA (rxn23548; gapfilling)
NADH + H+ + Long-Chain-Aldehydes <=> NAD + Long-chain-alcohols (rxn23550; gapfilling)
H+ + Malonyl-CoA + strcoa => CoA + CO2 + 3-oxo-arachidoyl-CoA (rxn23551; gapfilling)
H+ + Malonyl-CoA + Icosanoyl-CoA => CoA + CO2 + 3-oxo-behenoyl-CoA (rxn23554; gapfilling)
H+ + Malonyl-CoA + Behenoyl-CoA => CoA + CO2 + 3-oxo-lignoceroyl-CoA (rxn23559; gapfilling)
S-Adenosyl-L-methionine + dimethylbotryococcene => S-Adenosyl-homocysteine + H+ + C33 botryococcene (rxn23571; gapfilling)
S-Adenosyl-L-methionine + C33 botryococcene => S-Adenosyl-homocysteine + H+ + C34-Botryococcenes (rxn23572; gapfilling)
UDP-galactose + N,N'-diacetylbacillosaminyl-alpha1-diphospho-di-trans,octa-cis-undecaprenol <=> UDP + H+ + galactosaminyl-alpha1,3-N,N'-diacetylbacillosaminyl-alpha1-diphospho-di-trans,octa-cis-undecaprenol (rxn23573; gapfilling)
UDP-glucose + N,N'-diacetylbacillosaminyl-alpha1-diphospho-di-trans,octa-cis-undecaprenol <=> UDP + H+ + glucosaminyl-alpha1,3-N,N'-diacetylbacillosaminyl-alpha1-diphospho-di-trans,octa-cis-undecaprenol (rxn23575; gapfilling)
(galactosaminyl)2-N,N'-diacetylbacillosaminyl-alpha1-diphospho-di-trans,octa-cis-undecaprenol + Protein-L-serines <=> H+ + Bactoprenyl diphosphate + Protein-trisaccharide-L-ser (rxn23576; gapfilling)
glucosaminyl-alpha1,3-N,N'-diacetylbacillosaminyl-alpha1-diphospho-di-trans,octa-cis-undecaprenol + Protein-L-serines <=> H+ + Bactoprenyl diphosphate + Protein-disaccharide-L-ser (rxn23577; gapfilling)
2-hydroxy-6-oxo-6-phenyl-2,4-hexadienoate <=> 2,6-Dioxo-6-phenylhexa-3-enoate (rxn23578; gapfilling)
H+ + Malonyl-CoA + cis-octadec-9-enoyl-coa => CoA + CO2 + 3-oxo-(11Z)-eicos-11-enoyl-CoA (rxn23579; gapfilling)
S-Adenosyl-L-methionine + tRNA-pseudouridine-54 <=> S-Adenosyl-homocysteine + H+ + tRNA-N1-methylpseudouridine-54 (rxn23585; gapfilling)
NH3 + Glyoxalate => H2O + Iminoglycine (rxn23589; gapfilling)
H2O + CPD-1108 <=> H+ + Inositol 1,4-bisphosphate + 1,2-Diacyl-sn-glycerol (rxn23591; gapfilling)
ATP + H+ + L-PHOSPHATIDATE <=> ADP + DIACYLGLYCEROL-PYROPHOSPHATE (rxn23596; gapfilling)
CO2 + NH3 + 2 H+ + protodeoxyviolaceinate => 2 2-imino-3-(indol-3-yl)propanoate (rxn23601; gapfilling)
NADPH + O2 + H+ + protodeoxyviolaceinate => H2O + NADP + protoviolaceinate (rxn23602; gapfilling)
NADPH + O2 + H+ + protoviolaceinate => H2O + NADP + violaceinate (rxn23603; gapfilling)
O2 + H+ + violaceinate => H2O + CO2 + 2-indolinone, 3-(2-(5-hydroxyindol-3-yl)-5-oxo-2-pyrrolin-4-ylidene)- (rxn23604; gapfilling)
NADPH + O2 + H+ + protodeoxyviolaceinate => H2O + NADP + deoxyviolaceinate (rxn23605; gapfilling)
O2 + H+ + deoxyviolaceinate => H2O + CO2 + deoxyviolacein (rxn23606; gapfilling)
O2 + H+ + protodeoxyviolaceinate => H2O + CO2 + prodeoxyviolacein (rxn23607; gapfilling)
O2 + H+ + protoviolaceinate => H2O + CO2 + proviolacein (rxn23608; gapfilling)
hn + Retinochromes <=> Metaretinochromes (rxn23609; gapfilling)
All-trans-retinal-RALBPs + Metaretinochromes <=> 11C-Retinal-RALBPs + Retinochromes (rxn23610; gapfilling)
3S-all-trans-3-hydroxyretinol-RBPs <=> 3S-11-cis-3-hydroxyretinol-RBPs (rxn23617; gapfilling)
NADP + 3S-11-cis-3-hydroxyretinol-RBPs <=> NADPH + H+ + 3S-11-cis-3-hydroxyretinal-RBPs (rxn23619; gapfilling)
2 NADH + 2 O2 + 2 H+ + beta-Carotene => 2 H2O + 2 NAD + Retinal + 11-cis-Retinal (rxn23621; gapfilling)
NADP + 11-cis-3-hydroxyretinol-RBPs <=> NADPH + H+ + 11-cis-3-hydroxyretinal-RBPs (rxn23626; gapfilling)
H2O + 2-oxo-3-(5-oxofuran-2-ylidene)propanoate => H+ + Maleylpyruvate (rxn23628; gapfilling)
H2O + Maleylpyruvate => Pyruvate + H+ + Fumarate (rxn23629; gapfilling)
Farnesyldiphosphate <=> PPi + (+)-iso-italicene (rxn23630; gapfilling)
5 NADPH + Acetyl-CoA + 3 H+ + 9 Malonyl-CoA + Polyketide-ACP-Proteins <=> 3 H2O + 5 NADP + 10 CoA + 9 CO2 + CPD-14356 (rxn23632; gapfilling)